Gip (MGI:MGI:107504)
GO-CAM causal activity model. Organism: Mus musculus.

Annotated activities:
- Gip acts causally upstream of or within exploration behavior [PMID 16822587]
- Gip acts causally upstream of or within adult locomotory behavior [PMID 16822587]
- Gip acts causally upstream of or within endocrine pancreas development [PMID 21270265]
- Gip acts causally upstream of or within memory [PMID 16822587]
- Gip acts causally upstream of or within sensory perception of pain [PMID 16822587]